Pathway figure: A hepatic amino acid/mTOR/S6K-dependent signalling pathway modulates systemic lipid metabolism via neuronal signals
Paper: A hepatic amino acid/mTOR/S6K-dependent signalling pathway modulates systemic lipid metabolism via neuronal signals. Kenji Uno, et al. Nat Commun. 2015;6:7940. PMC4557134, F10

Caption: Hepatic AA signalling regulates systemic lipid metabolism via a neuronal pathway. This neuronal relay from the liver to adipose tissue is mediated by the hepatic mTORC1/S6K pathway. This neuronal inter-tissue (liver to adipose) system decreases adipose LPL expression and suppresses plasma TG-hydrolysis activity, thereby raising serum TG levels. Namely, this neuronal mechanism produces inter-nutrient (AA to lipid) coordination. Furthermore, excessive activation of this pathway, under conditions of sustained over-nutrition during obesity development, contributes to obesity-related hypertriglyceridemia.
